Organism: Rhodopseudomonas palustris (strain HaA2)

Member: 7-cyano-7-deazaguanine synthase 1, gene queC1 (RPB_2709), UniProt Q2IWJ9, EC 6.3.4.20
  7-carboxy-7-carbaguanine + NH4(+) + 2 ATP => 7-cyano-7-carbaguanine + 2 AMP + 2 diphosphate + 2 H(+) [RHEA:27982]
  7-carboxy-7-carbaguanine + ATP + H(+) => 7-carboxyadenylyl-7-carbaguanine + diphosphate [RHEA:85175]
  7-carboxyadenylyl-7-carbaguanine + NH4(+) => 7-amido-7-carbaguanine + AMP + 2 H(+) [RHEA:85179]
  7-amido-7-carbaguanine + ATP => 7-iminomethyladenylyl-7-carbaguanine + diphosphate [RHEA:85183]
  7-iminomethyladenylyl-7-carbaguanine => 7-cyano-7-carbaguanine + AMP + H(+) [RHEA:85187]
  Cofactors: Zn(2+)
  Function: Catalyzes the ATP-dependent conversion of 7-carboxy-7-deazaguanine (CDG) to 7-cyano-7-deazaguanine (preQ(0)).
  Evidence for the pathway: by sequence model
Member: 7-cyano-7-deazaguanine synthase 2, gene queC2 (RPB_3474), UniProt Q2IUE0, EC 6.3.4.20
  7-carboxy-7-carbaguanine + NH4(+) + 2 ATP => 7-cyano-7-carbaguanine + 2 AMP + 2 diphosphate + 2 H(+) [RHEA:27982]
  7-carboxy-7-carbaguanine + ATP + H(+) => 7-carboxyadenylyl-7-carbaguanine + diphosphate [RHEA:85175]
  7-carboxyadenylyl-7-carbaguanine + NH4(+) => 7-amido-7-carbaguanine + AMP + 2 H(+) [RHEA:85179]
  7-amido-7-carbaguanine + ATP => 7-iminomethyladenylyl-7-carbaguanine + diphosphate [RHEA:85183]
  7-iminomethyladenylyl-7-carbaguanine => 7-cyano-7-carbaguanine + AMP + H(+) [RHEA:85187]
  Cofactors: Zn(2+)
  Function: Catalyzes the ATP-dependent conversion of 7-carboxy-7-deazaguanine (CDG) to 7-cyano-7-deazaguanine (preQ(0)).
  Evidence for the pathway: by sequence model

Pathway: 7-cyano-7-deazaguanine biosynthesis (purine metabolism) in Rhodopseudomonas palustris (strain HaA2).
